hexaprenyl diphosphate biosynthesis
GO-CAM causal activity model. Organism: Saccharomyces cerevisiae S288C.
Gene products: BTS1, COQ1, ERG20

Steps, upstream to downstream:
1. dimethylallyltranstransferase activity, enabled by ERG20 [GO_REF:0000123]
   isopentenyl diphosphate(3-) + prenyl diphosphate(3-) => diphosphoric acid + geranyl diphosphate(3-) [GO_REF:0000123]
   occurs in: cytosol [GO_REF:0000123]
   part of: ubiquinone biosynthetic process [GO_REF:0000123]
   provides input for step 2 (ERG20 (2E,6E)-farnesyl diphosphate synthase activity) [GO_REF:0000123]
2. (2E,6E)-farnesyl diphosphate synthase activity, enabled by ERG20 [GO_REF:0000123]
   isopentenyl diphosphate(3-) + geranyl diphosphate(3-) => 2-trans,6-trans-farnesyl diphosphate(3-) + diphosphoric acid [GO_REF:0000123]
   occurs in: cytosol [GO_REF:0000123]
   part of: ubiquinone biosynthetic process [GO_REF:0000123]
   provides input for step 3 (BTS1 geranylgeranyl diphosphate synthase activity) [GO_REF:0000123]
3. geranylgeranyl diphosphate synthase activity, enabled by BTS1 [GO_REF:0000123]
   isopentenyl diphosphate(3-) + 2-trans,6-trans-farnesyl diphosphate(3-) => diphosphoric acid + 2-trans,6-trans,10-trans-geranylgeranyl diphosphate(3-) [GO_REF:0000123]
   occurs in: mitochondrion [PMID 14562095]
   part of: ubiquinone biosynthetic process [GO_REF:0000123]
   provides input for step 4 (protein geranylfarnesyl diphosphate synthase activity) [GO_REF:0000123]
4. geranylfarnesyl diphosphate synthase activity, enabled by protein [GO_REF:0000123]
   isopentenyl diphosphate(3-) + 2-trans,6-trans,10-trans-geranylgeranyl diphosphate(3-) => diphosphoric acid + all-trans-pentaprenyl diphosphate(3-) [GO_REF:0000123]
   occurs in: cytosol [GO_REF:0000123]
   part of: ubiquinone biosynthetic process [GO_REF:0000123]
   provides input for step 5 (COQ1 heptaprenyl diphosphate synthase activity) [GO_REF:0000123]
5. heptaprenyl diphosphate synthase activity, enabled by COQ1 [PMID 9708911]
   isopentenyl diphosphate(3-) + all-trans-pentaprenyl diphosphate(3-) => diphosphoric acid + all-trans-hexaprenyl diphosphate(3-) [GO_REF:0000123]
   occurs in: mitochondrion [PMID 10760477]
   part of: ubiquinone biosynthetic process [GO_REF:0000123]